# LAD1
Organism: Homo sapiens
Identifier: O00515
Protein name: Ladinin-1

Regulation collected from pathway and interaction resources:
AR (Androgen receptor) regulates transcription of LAD1 [HTRIdb; PMID 20610535]
Binding partners, no direction known: YAP1 [KEGG]

Intercellular roles and location: ecm, intracellular, secreted